MNXR167457: reaction in the MetaNetX namespace

Reaction: (9Z)-hexadecenoate + H(+) + 2,3-di-(9Z)-hexadecenoyl-sn-glycerol = 1,2,3-tri-(9Z)-hexadecenoylglycerol + H2O
Mass and charge balanced.
Compounds:
- (9Z)-hexadecenoate (MNXM1107900; chebi:32372), C16H29O2, charge -1, SMILES CCCCCC/C=C\CCCCCCCC(=O)[O-]
- H(+) (MNXM1; mnx:PROTON), H, charge 1, SMILES [H+]
- 2,3-di-(9Z)-hexadecenoyl-sn-glycerol (MNXM49411; chebi:75853), C35H64O5, charge 0, SMILES CCCCCC/C=C\CCCCCCCC(=O)OC[C@@H](CO)OC(=O)CCCCCCC/C=C\CCCCCC
- 1,2,3-tri-(9Z)-hexadecenoylglycerol (MNXM84424; chebi:75841), C51H92O6, charge 0, SMILES CCCCCC/C=C\CCCCCCCC(=O)OCC(COC(=O)CCCCCCC/C=C\CCCCCC)OC(=O)CCCCCCC/C=C\CCCCCC
- H2O (WATER; mnx:WATER), H2O, charge 0, SMILES [H]O[H]

The same reaction in each source database:
- Rhea 38399: 1,2,3-tri-(9Z)-hexadecenoylglycerol + H2O = 2,3-di-(9Z)-hexadecenoyl-sn-glycerol + (9Z)-hexadecenoate + H(+)
